Possible Homo sapiens genes, matched automatically to the figure's text: TRADD, TRAF2, TLR3, FAS, ZBP1, MLKL

Caption: Schematic representation of the necroptosis signaling pathways. The diagram illustrates the initiation of necroptosis by ligands (TNF, FASL) binding to their respective death receptors (TNFR, FAS). This interaction leads to the formation of a complex involving TRAF2, TRADD, cIAPs, and RIPK1. Caspase-8 activation is shown as an alternative pathway that can lead to the formation of the necrosome, which consists of RIPK1, RIPK3, and MLKL. The phosphorylation of MLKL by RIPK3 results in the formation of MLKL pores in the cell membrane, leading to the release of damage-associated molecular patterns (DAMPs) and cell death. The diagram also shows the involvement of ZBP1 and TLR3/4 in necroptosis, indicating multiple pathways that can trigger this form of cell death
Paper: Mechanism of RCD and the Role of Different Death Signaling Pathways in Cancer. Jianming Zhou, et al. Biomedicines. 2025 Aug;13(8). PMC12383337, F4
Pathway figure: Necroptosis signaling pathways
